Reactions and enzymes of one metabolic pathway
1. benzene + NADH + H+ + O2 = phenol + NAD+ + H2O
   enzyme: toluene 4-monooxygenase (EC 1.14.13.236); phenol 2-monooxygenase (NADH) (EC 1.14.13.244); methane monooxygenase (soluble) (EC 1.14.13.25)
   note: natural substrates
   ids: MetaCyc RXN-23320; BRENDA BS288437_WOP
2. catechol + dioxygen + NADH + H+ = pyrogallol + H2O + NAD+
   enzyme: toluene 4-monooxygenase (EC 1.14.13.236)
   note: natural substrates
   ids: MetaCyc RXN-23321
3. phenol + NADH + H+ + O2 = catechol + NAD+ + H2O
   enzyme: phenol 2-monooxygenase (NADH) (EC 1.14.13.244); phenol 2-monooxygenase (NADPH) (EC 1.14.13.7); phenol 2-monooxygenase (FADH2) (EC 1.14.14.20)
   note: natural substrates
   ids: MetaCyc RXN-17503; BRENDA BR52671
Gene names in square brackets are Swiss-Prot proteins with that EC number.

Pathway: benzene degradation II (aerobic) (MetaCyc pathway; reactions matched in BKMS-react)